Left side:
- 21-hydroxyprogesterone [11-deoxycorticosterone]: CHEBI:16973; formula C21H30O3, charge 0; SMILES C[C@]12CC[C@H]3[C@@H](CCC4=CC(=O)CC[C@@]43C)[C@@H]1CC[C@@H]2C(=O)CO
- O2 [dioxygen]: CHEBI:15379; formula O2, charge 0; SMILES O=O
- 2 x reduced [adrenodoxin]: GENERIC:9998; reactive part [2Fe-2S](1+) (CHEBI:33738)
- 2 x H(+) [hydron]: CHEBI:15378; formula H, charge 1; SMILES [H+]
Right side:
- 18-hydroxy-11-deoxycorticosterone [18-hydroxydeoxycorticosterone]: CHEBI:195166; formula C21H30O4, charge 0; SMILES C[C@]12CCC(=O)C=C1CC[C@H]1[C@@H]3CC[C@H](C(=O)CO)[C@@]3(CO)CC[C@@H]12
- H2O [water]: CHEBI:15377; formula H2O, charge 0; SMILES O
- 2 x oxidized [adrenodoxin]: GENERIC:9999; reactive part [2Fe-2S](2+) (CHEBI:33737)
Reaction SMILES (left to right): [H][C@@]12CCC3=CC(=O)CC[C@]3(C)[C@@]1([H])CC[C@@]1(C)[C@@]2([H])CC[C@]1([H])C(=O)CO.S1[Fe]S[Fe+]1.S1[Fe]S[Fe+]1.O=O.[H+].[H+]>>[H][C@@]12CC/C3=C/C(=O)CC[C@]3(C)[C@@]1([H])CC[C@]1(CO)[C@@H](C(=O)CO)CC[C@]12[H].S1[Fe+]S[Fe+]1.S1[Fe+]S[Fe+]1.[H]O[H]
Status: approved, chemically balanced.

Enzymes curated in Swiss-Prot (9 proteins, 6 organisms):
- Rattus norvegicus (Rat): Cyp11b1, Cytochrome P450 11B1, mitochondrial (P15393; physiological direction left-to-right; experimental; PMID:1562515, PMID:2738055); Cyp11b2, Cytochrome P450 11B2, mitochondrial (P30099; physiological direction left-to-right; experimental; PMID:2738055); Cyp11b3, Cytochrome P450 11B3, mitochondrial (P30100; physiological direction left-to-right; experimental; PMID:8674838)
- Cavia porcellus (Guinea pig): CYP11B1, Cytochrome P450 11B1, mitochondrial (Q64408; physiological direction left-to-right; by similarity)
- Homo sapiens (Human): CYP11B2, Cytochrome P450 11B2, mitochondrial (P19099; physiological direction left-to-right; by similarity)
- Mesocricetus auratus (Golden hamster): CYP11B1, Cytochrome P450 11B1, mitochondrial (P97720; physiological direction left-to-right; by similarity); CYP11B2, Cytochrome P450 11B2, mitochondrial (Q64658; physiological direction left-to-right; by similarity)
- Mus musculus (Mouse): Cyp11b2, Cytochrome P450 11B2, mitochondrial (P15539; physiological direction left-to-right; by similarity)
- Papio hamadryas ursinus (Chacma baboon): CYP11B1, Cytochrome P450 11B1, mitochondrial (Q29527; physiological direction left-to-right; by similarity)

Literature: PMID:1765101, PMID:8674838, PMID:1562515, PMID:2738055

These participants make up RHEA:76151: 21-hydroxyprogesterone + 2 reduced [adrenodoxin] + O2 + 2 H(+) = 18-hydroxy-11-deoxycorticosterone + 2 oxidized [adrenodoxin] + H2O
